Hymenolin
KEGG compound C09481

## Properties
Formula: C15H20O4
Exact mass: 264.1362
Mol weight: 264.32

## Classification
Phytochemical compounds > Terpenoids > Sesquiterpenoids (C15) > Pseudoguaianolide

## Cross-references
CAS: 20555-05-9
PubChem: 11672
ChEBI: 5824
KNApSAcK: C00003303
J-GLOBAL: J448.155K
